Polypeptide chain elongation in Pseudomonas entomophila (strain DSM 28517 / CCUG 61470 / CECT 7985 / L48)

Class: Protein biosynthesis

Member: Elongation factor P, gene efp (PSEEN1562), UniProt Q1ID35
  Location: Cytoplasm
  Function: Involved in peptide bond synthesis. Stimulates efficient translation and peptide-bond synthesis on native or reconstituted 70S ribosomes in vitro. Probably functions indirectly by altering the affinity of the ribosome for aminoacyl-tRNA, thus increasing their reactivity as acceptors for peptidyl transferase.
  Evidence for the pathway: by sequence model
